adenosine-5'-diphospho-5'-[DNA] diphosphatase
Rhea reaction RHEA:52128

Enzyme classification: EC 3.6.1.71, adenosine-5'-diphospho-5'-[DNA] diphosphatase
Equation: a 5'-end adenosine-5'-diphospho-5'-2'-deoxyribonucleoside-DNA + H2O = a 5'-end 5'-phospho-2'-deoxyribonucleoside-DNA + AMP + 2 H(+)
Left side:
- a 5'-end adenosine-5'-diphospho-5'-2'-deoxyribonucleoside-DNA: GENERIC:13181; reactive part adenosine-5'-diphospho-5'-(2'-deoxyribonucleoside) residue (CHEBI:136413)
- H2O [water]: CHEBI:15377; formula H2O, charge 0; SMILES O
Right side:
- a 5'-end 5'-phospho-2'-deoxyribonucleoside-DNA: GENERIC:13180; reactive part 5'-phosphate 2'-deoxynucleoside residue (CHEBI:136412)
- AMP [adenosine 5'-monophosphate(2−)]: CHEBI:456215; formula C10H12N5O7P, charge -2; SMILES Nc1ncnc2c1ncn2[C@@H]1O[C@H](COP(=O)([O-])[O-])[C@@H](O)[C@H]1O
- 2 x H(+) [hydron]: CHEBI:15378; formula H, charge 1; SMILES [H+]
Reaction SMILES (left to right): *O[C@H]1C[C@H](*)O[C@@H]1COP(=O)([O-])OP(=O)([O-])OC[C@H]1O[C@@H](N2/C=N\C3=C2N=CN=C3N)[C@H](O)[C@@H]1O.[H]O[H]>>*O[C@H]1C[C@H](*)O[C@@H]1COP(=O)([O-])[O-].NC1=NC=NC2=C1N=CN2[C@@H]1O[C@H](COP(=O)([O-])[O-])[C@@H](O)[C@H]1O.[H+].[H+]
Status: approved, chemically balanced.
Gene Ontology function: GO:0033699 DNA 5'-adenosine monophosphate hydrolase activity
Cross-references: MetaCyc RXN-17914

Enzymes curated in Swiss-Prot (15 proteins, 15 organisms):
- Gallus gallus (Chicken): APTX, Aprataxin (P61798; experimental; PMID:16964241)
- Homo sapiens (Human): APTX, Aprataxin (Q7Z2E3; experimental; PMID:16964241, PMID:17276982, PMID:24362567, PMID:16547001)
- Mus musculus (Mouse): Aptx, Aprataxin (Q7TQC5; experimental; PMID:16964241)
- Saccharomyces cerevisiae (strain ATCC 204508 / S288c) (Baker's yeast): HNT3, Aprataxin-like protein (Q08702; experimental; PMID:16964241, PMID:24362567)
- Schizosaccharomyces pombe (strain 972 / ATCC 24843) (Fission yeast): hnt3, Aprataxin-like protein (O74859; experimental; PMID:21984210, PMID:24362567)
- Bos taurus (Bovine): APTX, Aprataxin (Q7YRZ2; by similarity)
- Canis lupus familiaris (Dog) (Canis familiaris): APTX, Aprataxin (P61797; by similarity)
- Ciona intestinalis (Transparent sea squirt) (Ascidia intestinalis): APTX, Aprataxin (P61802; by similarity)
- Danio rerio (Zebrafish) (Brachydanio rerio): aptx, Aprataxin (P61799; by similarity)
- Macaca fascicularis (Crab-eating macaque) (Cynomolgus monkey): APTX, Aprataxin (Q9BGQ0; by similarity)
- Rattus norvegicus (Rat): Aptx, Aprataxin (Q8K4H4; by similarity)
- Sus scrofa (Pig): APTX, Aprataxin (Q7YRZ1; by similarity)
- Takifugu rubripes (Japanese pufferfish) (Fugu rubripes): aptx, Aprataxin (P61800; by similarity)
- Xenopus laevis (African clawed frog): aptx, Aprataxin (Q7T287; by similarity)
- Xenopus tropicalis (Western clawed frog) (Silurana tropicalis): aptx, Aprataxin (P61801; by similarity)

Literature: PMID:16964241, PMID:24362567
